RNF138
Organism: Homo sapiens
Identifier: Q8WVD3
Protein name: E3 ubiquitin-protein ligase RNF138

Regulation collected from pathway and interaction resources:
- UBE2K (Ubiquitin-conjugating enzyme E2 K) activates RNF138 [HINT, HuRI, IntAct, Lit-BM-17, SIGNOR; PMID 32451438, 33961781, 19549727, 25416956, 32296183, 32814053, 16714285, 27173435]
- ATM (Serine-protein kinase ATM) activates RNF138 [PhosphoSite, REACH, SIGNOR, SPIKE, Sparser; PMID 27195665, 17525332]
- BIRC6+RPS27A complex activates RNF138 [SIGNOR; PMID 34199813]
- BIRC6+UBA52 complex activates RNF138 [SIGNOR; PMID 34199813]
- BIRC6+UBB complex activates RNF138 [SIGNOR; PMID 34199813]
- BIRC6+UBC complex activates RNF138 [SIGNOR; PMID 34199813]
- CDK1 (Cyclin-dependent kinase 1) activates RNF138 [SIGNOR; PMID 38309501]
- CDK2 (Cyclin-dependent kinase 2) activates RNF138 [SIGNOR; PMID 38309501]
- RPS27A+UBE2A complex activates RNF138 [SIGNOR; PMID 34199813]
- RPS27A+UBE2B complex activates RNF138 [SIGNOR; PMID 34199813]
- RPS27A+UBE2C complex activates RNF138 [SIGNOR; PMID 34199813]
- RPS27A+UBE2D1 complex activates RNF138 [SIGNOR; PMID 34199813]
- RPS27A+UBE2D2 complex activates RNF138 [SIGNOR; PMID 34199813]
- RPS27A+UBE2D3 complex activates RNF138 [SIGNOR; PMID 34199813]
- RPS27A+UBE2D4 complex activates RNF138 [SIGNOR; PMID 34199813]
- RPS27A+UBE2E1 complex activates RNF138 [SIGNOR; PMID 34199813]
- RPS27A+UBE2E2 complex activates RNF138 [SIGNOR; PMID 34199813]
- RPS27A+UBE2E3 complex activates RNF138 [SIGNOR; PMID 34199813]
- RPS27A+UBE2G1 complex activates RNF138 [SIGNOR; PMID 34199813]
- RPS27A+UBE2G2 complex activates RNF138 [SIGNOR; PMID 34199813]
- RPS27A+UBE2H complex activates RNF138 [SIGNOR; PMID 34199813]
- RPS27A+UBE2I complex activates RNF138 [SIGNOR; PMID 34199813]
- RPS27A+UBE2J1 complex activates RNF138 [SIGNOR; PMID 34199813]
- RPS27A+UBE2J2 complex activates RNF138 [SIGNOR; PMID 34199813]
- RPS27A+UBE2K complex activates RNF138 [SIGNOR; PMID 34199813]
- RPS27A+UBE2L3 complex activates RNF138 [SIGNOR; PMID 34199813]
- RPS27A+UBE2L5 complex activates RNF138 [SIGNOR; PMID 34199813]
- RPS27A+UBE2L6 complex activates RNF138 [SIGNOR; PMID 34199813]
- RPS27A+UBE2M complex activates RNF138 [SIGNOR; PMID 34199813]
- RPS27A+UBE2N complex activates RNF138 [SIGNOR; PMID 34199813]
- RPS27A+UBE2NL complex activates RNF138 [SIGNOR; PMID 34199813]
- RPS27A+UBE2Q1 complex activates RNF138 [SIGNOR; PMID 34199813]
- RPS27A+UBE2Q2 complex activates RNF138 [SIGNOR; PMID 34199813]
- RPS27A+UBE2R2 complex activates RNF138 [SIGNOR; PMID 34199813]
- RPS27A+UBE2S complex activates RNF138 [SIGNOR; PMID 34199813]
- RPS27A+UBE2T complex activates RNF138 [SIGNOR; PMID 34199813]
- RPS27A+UBE2U complex activates RNF138 [SIGNOR; PMID 34199813]
- RPS27A+UBE2V1 complex activates RNF138 [SIGNOR; PMID 34199813]
- RPS27A+UBE2V2 complex activates RNF138 [SIGNOR; PMID 34199813]
- RPS27A+UBE2W complex activates RNF138 [SIGNOR; PMID 34199813]
- RPS27A+UBE2Z complex activates RNF138 [SIGNOR; PMID 34199813]
- UBA52+UBE2A complex activates RNF138 [SIGNOR; PMID 34199813]
- UBA52+UBE2B complex activates RNF138 [SIGNOR; PMID 34199813]
- UBA52+UBE2C complex activates RNF138 [SIGNOR; PMID 34199813]
- UBA52+UBE2D1 complex activates RNF138 [SIGNOR; PMID 34199813]
- UBA52+UBE2D2 complex activates RNF138 [SIGNOR; PMID 34199813]
- UBA52+UBE2D3 complex activates RNF138 [SIGNOR; PMID 34199813]
- UBA52+UBE2D4 complex activates RNF138 [SIGNOR; PMID 34199813]
- UBA52+UBE2E1 complex activates RNF138 [SIGNOR; PMID 34199813]
- UBA52+UBE2E2 complex activates RNF138 [SIGNOR; PMID 34199813]
- UBA52+UBE2E3 complex activates RNF138 [SIGNOR; PMID 34199813]
- UBA52+UBE2G1 complex activates RNF138 [SIGNOR; PMID 34199813]
- UBA52+UBE2G2 complex activates RNF138 [SIGNOR; PMID 34199813]
- UBA52+UBE2H complex activates RNF138 [SIGNOR; PMID 34199813]
- UBA52+UBE2I complex activates RNF138 [SIGNOR; PMID 34199813]
- UBA52+UBE2J1 complex activates RNF138 [SIGNOR; PMID 34199813]
- UBA52+UBE2J2 complex activates RNF138 [SIGNOR; PMID 34199813]
- UBA52+UBE2K complex activates RNF138 [SIGNOR; PMID 34199813]
- UBA52+UBE2L3 complex activates RNF138 [SIGNOR; PMID 34199813]
- UBA52+UBE2L5 complex activates RNF138 [SIGNOR; PMID 34199813]
- UBA52+UBE2L6 complex activates RNF138 [SIGNOR; PMID 34199813]
- UBA52+UBE2M complex activates RNF138 [SIGNOR; PMID 34199813]
- UBA52+UBE2N complex activates RNF138 [SIGNOR; PMID 34199813]
- UBA52+UBE2NL complex activates RNF138 [SIGNOR; PMID 34199813]
- UBA52+UBE2Q1 complex activates RNF138 [SIGNOR; PMID 34199813]
- UBA52+UBE2Q2 complex activates RNF138 [SIGNOR; PMID 34199813]
- UBA52+UBE2R2 complex activates RNF138 [SIGNOR; PMID 34199813]
- UBA52+UBE2S complex activates RNF138 [SIGNOR; PMID 34199813]
- UBA52+UBE2T complex activates RNF138 [SIGNOR; PMID 34199813]
- UBA52+UBE2U complex activates RNF138 [SIGNOR; PMID 34199813]
- UBA52+UBE2V1 complex activates RNF138 [SIGNOR; PMID 34199813]
- UBA52+UBE2V2 complex activates RNF138 [SIGNOR; PMID 34199813]
- UBA52+UBE2W complex activates RNF138 [SIGNOR; PMID 34199813]
- UBA52+UBE2Z complex activates RNF138 [SIGNOR; PMID 34199813]
- UBB+UBE2A complex activates RNF138 [SIGNOR; PMID 34199813]
- UBB+UBE2B complex activates RNF138 [SIGNOR; PMID 34199813]
- UBB+UBE2C complex activates RNF138 [SIGNOR; PMID 34199813]
- UBB+UBE2D1 complex activates RNF138 [SIGNOR; PMID 34199813]
- UBB+UBE2D2 complex activates RNF138 [SIGNOR; PMID 34199813]
- UBB+UBE2D3 complex activates RNF138 [SIGNOR; PMID 34199813]
- UBB+UBE2D4 complex activates RNF138 [SIGNOR; PMID 34199813]
- UBB+UBE2E1 complex activates RNF138 [SIGNOR; PMID 34199813]
- UBB+UBE2E2 complex activates RNF138 [SIGNOR; PMID 34199813]
- UBB+UBE2E3 complex activates RNF138 [SIGNOR; PMID 34199813]
- UBB+UBE2G1 complex activates RNF138 [SIGNOR; PMID 34199813]
- UBB+UBE2G2 complex activates RNF138 [SIGNOR; PMID 34199813]
- UBB+UBE2H complex activates RNF138 [SIGNOR; PMID 34199813]
- UBB+UBE2I complex activates RNF138 [SIGNOR; PMID 34199813]
- UBB+UBE2J1 complex activates RNF138 [SIGNOR; PMID 34199813]
- UBB+UBE2J2 complex activates RNF138 [SIGNOR; PMID 34199813]
- UBB+UBE2K complex activates RNF138 [SIGNOR; PMID 34199813]
- UBB+UBE2L3 complex activates RNF138 [SIGNOR; PMID 34199813]
- UBB+UBE2L5 complex activates RNF138 [SIGNOR; PMID 34199813]
- UBB+UBE2L6 complex activates RNF138 [SIGNOR; PMID 34199813]
- UBB+UBE2M complex activates RNF138 [SIGNOR; PMID 34199813]
- UBB+UBE2N complex activates RNF138 [SIGNOR; PMID 34199813]
- UBB+UBE2NL complex activates RNF138 [SIGNOR; PMID 34199813]
- UBB+UBE2Q1 complex activates RNF138 [SIGNOR; PMID 34199813]
- UBB+UBE2Q2 complex activates RNF138 [SIGNOR; PMID 34199813]
- UBB+UBE2R2 complex activates RNF138 [SIGNOR; PMID 34199813]
- UBB+UBE2S complex activates RNF138 [SIGNOR; PMID 34199813]
- UBB+UBE2T complex activates RNF138 [SIGNOR; PMID 34199813]
- UBB+UBE2U complex activates RNF138 [SIGNOR; PMID 34199813]
- UBB+UBE2V1 complex activates RNF138 [SIGNOR; PMID 34199813]
- UBB+UBE2V2 complex activates RNF138 [SIGNOR; PMID 34199813]
- UBB+UBE2W complex activates RNF138 [SIGNOR; PMID 34199813]
- UBB+UBE2Z complex activates RNF138 [SIGNOR; PMID 34199813]
- UBC+UBE2A complex activates RNF138 [SIGNOR; PMID 34199813]
- UBC+UBE2B complex activates RNF138 [SIGNOR; PMID 34199813]
- UBC+UBE2C complex activates RNF138 [SIGNOR; PMID 34199813]
- UBC+UBE2D1 complex activates RNF138 [SIGNOR; PMID 34199813]
- UBC+UBE2D2 complex activates RNF138 [SIGNOR; PMID 34199813]
- UBC+UBE2D3 complex activates RNF138 [SIGNOR; PMID 34199813]
- UBC+UBE2D4 complex activates RNF138 [SIGNOR; PMID 34199813]
- UBC+UBE2E1 complex activates RNF138 [SIGNOR; PMID 34199813]
- UBC+UBE2E2 complex activates RNF138 [SIGNOR; PMID 34199813]
- UBC+UBE2E3 complex activates RNF138 [SIGNOR; PMID 34199813]
- UBC+UBE2G1 complex activates RNF138 [SIGNOR; PMID 34199813]
- UBC+UBE2G2 complex activates RNF138 [SIGNOR; PMID 34199813]
- UBC+UBE2H complex activates RNF138 [SIGNOR; PMID 34199813]
- UBC+UBE2I complex activates RNF138 [SIGNOR; PMID 34199813]
- UBC+UBE2J1 complex activates RNF138 [SIGNOR; PMID 34199813]
- UBC+UBE2J2 complex activates RNF138 [SIGNOR; PMID 34199813]
- UBC+UBE2K complex activates RNF138 [SIGNOR; PMID 34199813]
- UBC+UBE2L3 complex activates RNF138 [SIGNOR; PMID 34199813]
- UBC+UBE2L5 complex activates RNF138 [SIGNOR; PMID 34199813]
- UBC+UBE2L6 complex activates RNF138 [SIGNOR; PMID 34199813]
- UBC+UBE2M complex activates RNF138 [SIGNOR; PMID 34199813]
- UBC+UBE2N complex activates RNF138 [SIGNOR; PMID 34199813]
- UBC+UBE2NL complex activates RNF138 [SIGNOR; PMID 34199813]
- UBC+UBE2Q1 complex activates RNF138 [SIGNOR; PMID 34199813]
- UBC+UBE2Q2 complex activates RNF138 [SIGNOR; PMID 34199813]
- UBC+UBE2R2 complex activates RNF138 [SIGNOR; PMID 34199813]
- UBC+UBE2S complex activates RNF138 [SIGNOR; PMID 34199813]
- UBC+UBE2T complex activates RNF138 [SIGNOR; PMID 34199813]
- UBC+UBE2U complex activates RNF138 [SIGNOR; PMID 34199813]
- UBC+UBE2V1 complex activates RNF138 [SIGNOR; PMID 34199813]
- UBC+UBE2V2 complex activates RNF138 [SIGNOR; PMID 34199813]
- UBC+UBE2W complex activates RNF138 [SIGNOR; PMID 34199813]
- UBC+UBE2Z complex activates RNF138 [SIGNOR; PMID 34199813]
- Signalling regulators without a cited paper, each acts on RNF138: TGFBR1 [PhosphoPoint]
- hsa-miR-1-3p targets the mRNA of RNF138 [miRecords; PMID 15685193]
- Phosphorylation at Thr27 by CDK2 [SIGNOR; PMID 38309501]; CDK1 [SIGNOR; PMID 38309501]
- Phosphorylation at Ser124 by ATM [PhosphoSite, REACH, SIGNOR, Sparser; PMID 27195665]
- Binding partners, no direction known: PCBP4 [HPRD, SPIKE; PMID 16713569]; QKI [HPRD, SPIKE; PMID 16713569]; TAF9 [HPRD, SPIKE; PMID 16713569]

Intercellular roles and location: intracellular